nitrapyrin
Mus musculus, Comparative Toxicogenomics Database, MeSH C017560

Nitrapyrin results in increased expression of mRNA:
- Cyp2b10 (PMID 29159133)

Nitrapyrin results in increased expression of protein:
- Cyp2b10 (PMID 29159133)

Interactions in context:
- NR1I3 protein affects the reaction [nitrapyrin results in increased expression of CYP2B10 mRNA] (PMID 29159133)

Effects on cell and tissue processes:
- nitrapyrin results in increased cell population proliferation, in Hepatocytes (PMID 29159133, 35295143)
- nitrapyrin results in increased cell population proliferation, in Hepatocytes, Cells, Cultured (PMID 29159133)
- NR1I3 protein affects the reaction [nitrapyrin results in increased cell population proliferation], in Hepatocytes (PMID 29159133)
